Pathway figure: SoNosP is a master regulator of the multicomponent S
Paper: NosP Signaling Modulates the NO/H-NOX-Mediated Multicomponent c-Di-GMP Network and Biofilm Formation in Shewanella oneidensis. Lisa-Marie Nisbett, et al. Biochemistry. ;58(48):4827-4841. PMC7290162, F2
Automatic matches of the figure's words to Homo sapiens gene names (unchecked): MCM8

Caption: SoNosP is a master regulator of the multicomponent S. oneidensis c-di-GMP signaling network. We hypothesize that the NosP/NahK signaling pathway inhibits the H-NOX/HnoK signaling pathway, which not only leads to a change in phosphate flux to the three response regulators (HnoB, HnoC, and HnoD) but also ultimately results in a change in the intracellular levels of c-di-GMP and therefore biofilm formation in S. oneidensis via the modulation of HnoB phosphodiesterase activity.
